# Transfer of auccinyl-CoA:3-ketoacid coenzyme A: reactions of human microbiome metabolites

Source: MiMeDB, the Microbial Metabolites Database

## Reactions (main precursor => main product)
Succinyl-CoA => Succinic acid; enzyme: Succinyl-CoA:3-ketoacid coenzyme A transferase subunit B; found in 16 microbes, among them Xanthomonas campestris, Bacillus subtilis, Helicobacter pylori, Mycobacterium bovis, Mycobacterium tuberculosis; source RHEA